HOXA10 (Homo sapiens): relations recorded in PhosphoSitePlus

HOXA10 has its phosphorylation controlled by MAP3K4 [PMID 36216824].